A KEGG ortholog group

Pathways
Cytokine-cytokine receptor interaction (map04060)
Viral protein interaction with cytokine and cytokine receptor (map04061)
Endocytosis (map04144)
PI3K-Akt signaling pathway (map04151)
JAK-STAT signaling pathway (map04630)
Th1 and Th2 cell differentiation (map04658)
Th17 cell differentiation (map04659)
Measles (map05162)
Human T-cell leukemia virus 1 infection (map05166)
Pathways in cancer (map05200)
Inflammatory bowel disease (map05321)
Primary immunodeficiency (map05340)

Diseases
T-B+Severe combined immunodeficiency (H00091)
Combined immunodeficiency (H00093)

Functional classification
KEGG Orthology (KO) > Brite Hierarchies > Protein families: signaling and cellular processes > Cytokine receptors
KEGG Orthology (KO) > Brite Hierarchies > Protein families: signaling and cellular processes > CD molecules
Cytokine receptors > Interleukin receptor families > IL2 receptor family
CD molecules > Proteins

This ortholog is interleukin 2 receptor gamma.
KEGG ortholog K05070
Symbol: IL2RG, CD132

Genes in model organisms
Homo sapiens (human): IL2RG
Mus musculus (house mouse): Il2rg
Rattus norvegicus (rat): Il2rg
Danio rerio (zebrafish): il2rgb, il2rga

Cross-references
GO: 0004911

References
Takeshita T et al. Cloning of the gamma chain of the human IL-2 receptor. Science 257:379-82 (1992) PMID:1631559
Minami Y et al. The IL-2 receptor complex: its structure, function, and target genes. Annu Rev Immunol 11:245-68 (1993) PMID:8476561
Zhang Q et al. IL-2R common gamma-chain is epigenetically silenced by nucleophosphin-anaplastic lymphoma kinase (NPM-ALK) and acts as a tumor suppressor by targeting NPM-ALK. Proc Natl Acad Sci U S A 108:11977-82 (2011) doi:10.1073/pnas.1100319108
